2-deoxy-D-ribose 1-phosphate degradation in Shewanella frigidimarina (strain NCIMB 400)

Class: Carbohydrate degradation

Sub-pathway: D-glyceraldehyde 3-phosphate and acetaldehyde from 2-deoxy-alpha-D-ribose 1-phosphate
Step 1 of 2: Phosphopentomutase, gene deoB (Sfri_1004), UniProt Q086F8, EC 5.4.2.7
  2-deoxy-alpha-D-ribose 1-phosphate = 2-deoxy-D-ribose 5-phosphate [RHEA:27658]
  alpha-D-ribose 1-phosphate = D-ribose 5-phosphate [RHEA:18793]
  Cofactors: Mn(2+)
  Location: Cytoplasm
  Function: Isomerase that catalyzes the conversion of deoxy-ribose 1-phosphate (dRib-1-P) and ribose 1-phosphate (Rib-1-P) to deoxy-ribose 5-phosphate (dRib-5-P) and ribose 5-phosphate (Rib-5-P), respectively.
  Evidence for the pathway: by sequence model
Step 2 of 2: Deoxyribose-phosphate aldolase, gene deoC (Sfri_1002), UniProt Q086G0, EC 4.1.2.4
  2-deoxy-D-ribose 5-phosphate = D-glyceraldehyde 3-phosphate + acetaldehyde [RHEA:12821]
  Location: Cytoplasm
  Function: Catalyzes a reversible aldol reaction between acetaldehyde and D-glyceraldehyde 3-phosphate to generate 2-deoxy-D-ribose 5-phosphate.
  Evidence for the pathway: by sequence model
